MAD2L1 (MAD2 mitotic arrest deficient-like 1 (yeast))
Signalling relations curated in SPIKE. Organism: Homo sapiens.

Member of: MAD2L/1/2 (family); hBUBR1:hBUB3:MAD2*:CDC20 complex (complex)
Upstream: E2F4 activates (+) MAD2L1 by transcription regulation. CDTYPE:UNKNOWN_TRANSITION
CELLDESIGNER_TYPE: TRANSCRIPTIONGenerated from Curie catalysis cre1129 and reaction (re1129) [Calzone 2008, PMID 18319725]
Downstream: MAD2L1 inhibits (-) APC/C-CDC20 by physical interaction, acting on ANAPC7 [Eldridge 2006, PMID 16439210]
Downstream: MAD2L1 inhibits (-) CDC20 by physical interaction [Gutierrez 2006, PMID 16647857]
Interacts with: TBP (IP) [PMID 16713569]; TNFRSF1B (Y2H) [PMID 14743216, 17145710]; IKBKE (Y2H) [PMID 17145710]; COPS5 (IP) [PMID 16713569]; TSC22D4 (IP) [PMID 16189514, 16713569]; CDC20 (IP) [PMID 16189514, 16525508]; MAD2L1BP (IP) [PMID 16189514]; MAD1L1 (IP) [PMID 16189514, 16713569]; KLHL8 (IP) [PMID 16713569]; CDC27 (IP) [PMID 16189514]; EIF6 (Y2H) [PMID 17145710]; DSTYK (Y2H) [PMID 17145710, 17353931]; MAGEB2 (Y2H) [PMID 17145710]; MAD2L1 [PMID 16525508]; MAD2L1 [PMID 16525508]; ESR2 (IP) [PMID 10706629, 16189514]; INSR (Y2H) [PMID 9092546]; NDC80 (IP) [PMID 16189514]; ZWINT (Y2H) [PMID 17145710]; PTP4A3 (Y2H) [PMID 17145710]; UBD (IP) [PMID 16189514]; ADAM17 (Y2H) [PMID 10527948, 17145710]